# interleukin 17
Organism: Homo sapiens
Source: HPMR, functional category of intercellular communication
Parent category: receptor

Members (3):
1. IL17RA, IL17RB, IL17RC